PI3K pathway and sites of action of PI3K signaling pathway inhibitors in solid tumors and hematological malignancies
Targeting PI3K in Cancer: Any Good News?. Miriam Martini, et al. Front Oncol. 2013;3:108. PMC3647219, Figure 1

Schematic representation of PI3K pathway and sites of action of PI3K signaling pathway inhibitors in solid tumors and hematological malignancies.
